Pathway figure: Gamma interactome of the top 20 most connected differentially expressed genes (DEGs), defense response to virus genes, angiogenesis genes, adaptive and innate immune genes, and SARS-CoV-2 proteins
Paper: Differential Type-I Interferon Response in Buffy Coat Transcriptome of Individuals Infected with SARS-CoV-2 Gamma and Delta Variants. Guilherme C. da Fonseca, et al. Int J Mol Sci. 2023 Sep;24(17). PMC10487928, F4
Possible Homo sapiens genes, matched automatically to the figure's text: H2BC3, CCNA2, CDK1, H1-1, H2BC9, EPHB2, SNCA, H4C1, JUP, H1-4, LGALS3, MCM2, TGFA, ERBB2, MARCHF8, EPHA2, IL1RAP, BSG, OAS3, CCL2, LGALS3BP, RIN1, NR4A1, PDGFRB, ID1, ISG15, MX1, SIGLEC10, PTK6, DOK4, CALD1

Caption: Gamma interactome of the top 20 most connected differentially expressed genes (DEGs), defense response to virus genes, angiogenesis genes, adaptive and innate immune genes, and SARS-CoV-2 proteins. Genes with a purple star are genes that are part of the SARS-CoV-2 disease pathway and are found in Delta and Gamma DEGs
